guaia-4,6-diene synthase
Rhea reaction RHEA:54108

Enzyme classification: EC 4.2.3.179, guaia-4,6-diene synthase
Equation: (2E,6E)-farnesyl diphosphate = guaia-4,6-diene + diphosphate
Left side:
- (2E,6E)-farnesyl diphosphate [2-trans,6-trans-farnesyl diphosphate(3−)]: CHEBI:175763; formula C15H25O7P2, charge -3; SMILES CC(C)=CCC/C(C)=C/CC/C(C)=C/COP(=O)([O-])OP(=O)([O-])[O-]
Right side:
- guaia-4,6-diene: CHEBI:138049; formula C15H24, charge 0; SMILES CC1=C2C=C(C(C)C)CCC(C)C2CC1
- diphosphate [diphosphate(3−)]: CHEBI:33019; formula HO7P2, charge -3; SMILES O=P([O-])([O-])OP(=O)([O-])O
Reaction SMILES (left to right): CC(C)=CCC/C(C)=C/CC/C(C)=C/COP(=O)([O-])OP(=O)([O-])[O-]>>CC1=C2C=C(C(C)C)CCC(C)C2CC1.O=P([O-])([O-])OP(=O)([O-])O
Status: approved, chemically balanced.
Cross-references: MetaCyc RXN-18864; KEGG R11844

Enzymes curated in Swiss-Prot (1 proteins, 1 organisms):
- Xanthium strumarium (Rough cocklebur): TPS2, Sesquiterpene synthase TPS2 (A0A142BX74; physiological direction left-to-right; experimental; PMID:26858282)

Literature: PMID:26858282
